Organism: Homo sapiens
Category: Metabolite Pathway / Drug Action

Description
Cyclosporin A is a calcineurin inhibitor that is most often used as an immunosuppressive drug for organ transplant patients in order to reduce the activity of the immune system lowering the risk of organ rejection. Cyclosporin A is administered orally, intravenously or through a topical treatment which allows the drug to be absorbed into the bloodstream. Cyclosporin A enters T-cells through the ABC or SLC transporters like ABCB1 and works by forming a complex with FKBP12 with inhibits calcineurin with leads to reduced T cell signal transduction and IL-2 transcription. IL-2 is an important mediator for T-cell activation, differentiation and migration which is through mTOR signalling. Lower IL-2 production and signal transduction leads to less activated immune cells leading to a weaker immune system. Cyclosporin A also inhibits the transcription for genes encoding IL-3,4,5, GM-SCF, and TNF as well which are also involved in T cell activation. Organ transplant patients take Cyclosporin A after allogenic organ transplant for liver, kidney, heart, small bowel, pancreas, lung, trachea, skin, cornea and limb transplant.

Proteins
Transcription factor AP-1 (JUN, P05412); Runt-related transcription factor 1 (RUNX1, Q01196); T-cell surface glycoprotein CD3 zeta chain (CD247, P20963); Inositol 1,4,5-trisphosphate receptor type 1 (ITPR1, Q14643); Interleukin-2 (IL2, P60568); 1-phosphatidylinositol 4,5-bisphosphate phosphodiesterase gamma-1 (PLCG1, P19174); Serine/threonine-protein phosphatase PP1-alpha catalytic subunit (PPP1CA, P62136); Peptidyl-prolyl cis-trans isomerase A (PPIA, P62937); T-cell-specific surface glycoprotein CD28 (CD28, P10747); Nuclear factor NF-kappa-B p105 subunit (NFKB1, P19838)

Genes in the diagram
IL2RG, NFATC3, ABCB1, CD3E, TRB

Compounds and other labels in the diagram
Activation; Antigen; Calcium; Cyclosporin A ; DG(18:0/18:1(11Z)/0:0); Differentiation; Inositol 1,4,5-trisphosphate; Phosphate; PIP(18:0/18:1(11Z)); Promoter; Protein

References
PMID 29126136, PMID 2167438, PMID 11780052, PMID 15489334, PMID 8392016, PMID 8384581

Pathway: Cyclosporin A Action Pathway (SMP0124614, PW126097)